Organism: Escherichia coli K-12 MG1655
General function: transcription, DNA-templated
Specific function: Histone-like DNA-binding protein which is capable of wrapping DNA to stabilize it, and thus to prevent its denaturation under extreme environmental conditions.

## Gene Ontology
Function: chromosome condensation; DNA binding; identical protein binding; transcription, DNA-templated

Protein: DNA-binding protein HU-beta (hupB, b0440, UniProt P0ACF4)